Nervous system pathways in KEGG pathway analysis
Deciphering Molecular Mechanism of the Neuropharmacological Action of Fucosterol through Integrated System Pharmacology and In Silico Analysis. Md. Abdul Hannan, et al. Mar Drugs. 2019 Nov;17(11):0. PMC6891791, Figure 5

Nervous system pathways in KEGG pathway analysis. A target-pathway network in the ‘Nervous system’ module (A). Enriched pathways include neurotrophin signaling pathway (B), cholinergic synapse (C), and dopaminergic synapse (D). Fucosterol targets are highlighted in pink.

Candidate Homo sapiens genes, from OCR of the figure and alias matching: MAPKAPK2, NTRK2, JUN, BAX, RELA, IRS1, NFKBIA, APP, ATF2, FOS, ACHE
